Reactions recorded in ECMDB (Escherichia coli K-12 MG1655)

PG(16:0/16:0) + PE(19:0cycw8c/17:0cycw7c) => Ethanolamine + CL(19:0cycv8c/16:0/17:0cycw7c/16:0) (PW_R005034)
Water + Uridine diphosphategalactose => Galactose 1-phosphate + 2 Hydrogen ion + Uridine 5'-monophosphate (PMID 21988831)
PE(14:0/16:0) + PG(19:0cycv8c/16:0) => Ethanolamine + CL(19:0cycv8c/16:0/14:0/16:0) (PW_R005035)
PG(18:1(9Z)/18:1(9Z)) + PE(19:0cycw8c/17:0cycw7c) => Ethanolamine + CL(19:0cycv8c/18:1(9Z)/17:0cycw7c/18:1(9Z)) (PW_R005036)
PE(14:0/18:1(9Z)) + PG(14:0/17:0cycw7c) => CL(18:1(9Z)/14:0/17:0cycw7c/14:0) + Ethanolamine (PW_R005037)
PE(14:0/18:1(9Z)) + PG(19:0cycv8c/18:1(9Z)) => Ethanolamine + CL(19:0cycv8c/18:1(9Z)/14:0/18:1(9Z)) (PW_R005038)
PG(18:1(9Z)/18:1(9Z)) + PE(17:0cycw7c/17:0cycw7c) => Ethanolamine + CL(17:0cycw7c/18:1(9Z)/17:0cycw7c/18:1(9Z)) (PW_R005039)
PE(15:0/19:iso) + PG(15:0/17:0cycw7c) => CL(19:0cycv8c/15:0cyclo/15:0cyclo/17:0cycw7c) + Ethanolamine (PW_R005040)
PG(18:1(9Z)/18:1(9Z)) + PE(17:0cycw7c/14:0(3-OH)) => Ethanolamine + CL(17:0cycw7c/18:1(9Z)/14:0/18:1(9Z)) (PW_R005041)
PE(15:0/19:iso) + PG(15:0/14:0(3-OH)) => CL(19:0cycv8c/15:0cyclo/15:0cyclo/14:0) + Ethanolamine (PW_R005042)
PG(18:1(9Z)/19:iso) + PE(15:0/15:0) => Ethanolamine + CL(18:1(9Z)/15:0cyclo/19:0cycv8c/15:0cyclo) (PW_R005043)
PE(15:0/15:0) + PG(18:1(11Z)/17:0) => Ethanolamine + CL(18:1(9Z)/15:0cyclo/17:0cycw7c/15:0cyclo) (PW_R005044)
Water + Uridine diphosphate-N-acetylgalactosamine => N-Acetyl-D-galactosamine 1-phosphate + 2 Hydrogen ion + Uridine 5'-monophosphate (PMID 21988831)
PE(16:1(9Z)/19:iso) + PG(15:0/19:iso) => CL(19:0cycv8c/15:0cyclo/16:0/19:0cycv8c) + Ethanolamine (PW_R005045)
PE(15:0/15:0) + PG(18:1(9Z)/14:0(3-OH)) => Ethanolamine + CL(18:1(9Z)/15:0cyclo/14:0/15:0cyclo) (PW_R005046)
PE(14:0/16:1(9Z)) + PG(18:1(9Z)/16:1(9Z)) => Ethanolamine + CL(18:1(9Z)/16:1(9Z)/14:0/16:1(9Z)) (PW_R005047)
PG(15:0/19:iso) + PE(16:0/19:0cycw8c) => CL(19:0cycv8c/15:0cyclo/16:0/19:0cycv8c) + Ethanolamine (PW_R005048)
PE(16:1(9Z)/19:iso) + PG(15:0/19:iso) => CL(19:0cycv8c/15:0cyclo/16:1(9Z)/19:0cycv8c) + Ethanolamine (PW_R005049)
PG(14:0(3-OH)/15:0cyclo) + PE(19:iso/15:0cyclo) => Ethanolamine + CL(19:0cycv8c/15:0cyclo/14:0/15:0cyclo) (PW_R005050)
PE(18:1(9Z)/19:iso) + PG(15:0/19:iso) => CL(19:0cycv8c/15:0cyclo/18:1(9Z)/19:0cycv8c) + Ethanolamine (PW_R005051)
PG(19:0cycv8c/16:0) + PE(19:0cycv8c/16:1(9Z)) => Ethanolamine + CL(19:0cycv8c/16:0/19:0cycv8c/16:1(9Z)) (PW_R005052)
PG(19:iso/18:1(9Z)) + PE(19:iso/16:0) => Ethanolamine + CL(19:0cycv8c/16:0/19:0cycv8c/18:1(9Z)) (PW_R005053)
PE(19:iso/19:iso) + PG(15:0/19:iso) => Ethanolamine + CL(19:0cycv8c/15:0cyclo/19:0cycv8c/19:0cycv8c) (PW_R005054)
Water + Uridine diphosphate glucuronic acid => D-Glucuronate 1-phosphate + 2 Hydrogen ion + Uridine 5'-monophosphate (PMID 21988831)
PG(19:iso/16:1(9Z)) + PE(19:iso/16:1(9Z)) => Ethanolamine + CL(19:0cycv8c/16:1(9Z)/19:0cycv8c/16:1(9Z)) (PW_R005055)
PG(19:0cycv8c/15:0cyclo) + PE(19:0cycv8c/14:0) => CL(19:0cycv8c/15:0cyclo/19:0cycv8c/14:0) + Ethanolamine (PW_R005056)
PE(19:iso/16:1(9Z)) + PG(19:iso/18:1(9Z)) => Ethanolamine + CL(19:0cycv8c/16:1(9Z)/19:0cycv8c/18:1(9Z)) (PW_R005057)
PE(17:0cycw7c/17:0cycw7c) + PG(19:0cycv8c/15:0cyclo) => CL(19:0cycv8c/15:0cyclo/17:0cycw7c/17:0cycw7c) + Ethanolamine (PW_R005058)
PG(19:0cycv8c/16:1(9Z)) + PE(17:0cycw7c/16:1(9Z)) => Ethanolamine + CL(19:0cycv8c/16:1(9Z)/17:0cycw7c/16:1(9Z)) (PW_R005059)
PG(19:0cycv8c/19:iso) + PE(17:0cycw7c/17:0cycw7c) => CL(19:0cycv8c/19:0cycv8c/17:0cycw7c/17:0cycw7c) + Ethanolamine (PW_R005060)
PG(16:1(9Z)/16:1(9Z)) + PE(19:0cycv8c/14:0(3-OH)) => Ethanolamine + CL(19:0cycv8c/16:1(9Z)/14:0/16:1(9Z)) (PW_R005061)
PG(16:1(9Z)/16:1(9Z)) + PE(17:0cycw7c/17:0cycw7c) => Ethanolamine + CL(17:0cycw7c/16:1(9Z)/17:0cycw7c/16:1(9Z)) (PW_R005062)
PE(14:0/17:0cycw7c) + PG(19:0cycv8c/19:iso) => CL(19:0cycv8c/19:0cycv8c/17:0cycw7c/14:0) + Ethanolamine (PW_R005063)
PG(16:1(9Z)/18:1(9Z)) + PE(17:0cycw7c/17:0cycw7c) => Ethanolamine + CL(17:0cycw7c/16:1(9Z)/17:0cycw7c/18:1(9Z)) (PW_R005064)
Water + UDP-Glucose => Glucose 1-phosphate + 2 Hydrogen ion + Uridine 5'-monophosphate (R00287; PMID 21988831)
PE(17:0cycw7c/17:0cycw7c) + PG(16:1(9Z)/19:iso) => Ethanolamine + CL(17:0cycw7c/16:1(9Z)/17:0cycw7c/19:0cycv8c) (PW_R005065)
PE(14:0/19:iso) + PG(19:0cycv8c/19:iso) => CL(19:0cycv8c/19:0cycv8c/14:0/19:0cycv8c) + Ethanolamine (PW_R005066)
PG(18:1(9Z)/19:iso) + PE(17:0cycw7c/17:0cycw7c) => Ethanolamine + CL(17:0cycw7c/18:1(9Z)/17:0cycw7c/19:0cycv8c) (PW_R005067)
PG(19:0cycv8c/19:iso) + PE(14:0/17:0cycw7c) => CL(19:0cycv8c/19:0cycv8c/14:0/17:0cycw7c) + Ethanolamine (PW_R005068)
PG(14:0(3-OH)/15:0cyclo) + PE(17:0cycw7c/17:0cycw7c) => Ethanolamine + CL(17:0cycw7c/17:0cycw7c/14:0/15:0cyclo) (PW_R005069)
PE(19:iso/19:iso) + PG(14:0/14:0) => CL(19:0cycv8c/19:0cycv8c/14:0/14:0) + Ethanolamine (PW_R005070)
PG(17:0/17:0) + PE(19:iso/19:iso) => CL(19:0cycv8c/17:0cycw7c/17:0cycw7c/19:0cycv8c) + Ethanolamine (PW_R005071)
PE(17:0cycw7c/17:0cycw7c) + PG(14:0/16:0) => Ethanolamine + CL(17:0cycw7c/17:0cycw7c/14:0/16:0) (PW_R005072)
PE(14:0/19:iso) + PG(17:0/17:0) => CL(19:0cycv8c/17:0cycw7c/17:0cycw7c/14:0) + Ethanolamine (PW_R005073)
PG(14:0/16:1(9Z)) + PE(17:0cycw7c/17:0cycw7c) => Ethanolamine + CL(17:0cycw7c/17:0cycw7c/14:0/16:1(9Z)) (PW_R005074)
Adenosine triphosphate + Copper + Water => ADP + Hydrogen ion + Phosphate + Copper (PMID 21988831)
PG(14:0(3-OH)/18:1(9Z)) + PE(17:0cycw7c/17:0cycw7c) => Ethanolamine + CL(17:0cycw7c/17:0cycw7c/14:0/18:1(9Z)) (PW_R005075)
PG(14:0(3-OH)/19:iso) + PE(17:0cycw7c/17:0cycw7c) => Ethanolamine + CL(17:0cycw7c/17:0cycw7c/14:0/19:0cycv8c) (PW_R005076)
PE(19:iso/19:iso) + PG(14:0/17:0cycw7c) => CL(19:0cycv8c/17:0cycw7c/14:0/19:0cycv8c) + Ethanolamine (PW_R005077)
PG(18:1(9Z)/18:1(9Z)) + PE(18:0/17:0cycw7c) => Ethanolamine + CL(18:1(9Z)/18:1(9Z)/18:1(9Z)/17:0cycw7c) (PW_R005078)
PE(18:1(9Z)/14:0) + PG(18:1(9Z)/18:1(9Z)) => Ethanolamine + CL(18:1(9Z)/18:1(9Z)/18:1(9Z)/14:0) (PW_R005079)
PE(16:0/19:0cycw8c) + PG(16:1(9Z)/18:1(9Z)) => Ethanolamine + CL(18:1(9Z)/16:0/16:0/19:0cycv8c) (PW_R005080)
PE(19:0cycv8c/17:0cycw7c) + PG(14:0/17:0cycw7c) => CL(19:0cycv8c/17:0cycw7c/14:0/17:0cycw7c) + Ethanolamine (PW_R005081)
PG(14:0/14:0) + PE(17:0cycw7c/19:iso) => Ethanolamine + CL(19:0cycv8c/17:0cycw7c/14:0/14:0) (PW_R005082)
PG(14:0/19:iso) + PE(17:0cycw7c/17:0cycw7c) => CL(17:0cycw7c/19:0cycv8c/17:0cycw7c/14:0) + Ethanolamine (PW_R005083)
PG(18:1(9Z)/16:0) + PE(16:0/19:0cycw8c) => Ethanolamine + CL(18:1(9Z)/16:0/16:0/19:0cycv8c) (PW_R005084)
1-Acyl-sn-glycero-3-phosphoethanolamine (N-C12:0) + Water => Dodecanoate (N-C12:0) + Glycerylphosphorylethanolamine + Hydrogen ion (PMID 21988831)
PE(16:0/19:0cycw8c) + PG(18:1(9Z)/18:1(9Z)) => Ethanolamine + CL(18:1(9Z)/16:0/18:1(9Z)/19:0cycv8c) (PW_R005085)
PG(18:1(9Z)/18:1(9Z)) + PE(15:0/17:0cycw7c) => Ethanolamine + CL(18:1(9Z)/16:0/18:1(9Z)/17:0cycw7c) (PW_R005086)
PE(17:0cycw7c/17:0cycw7c) + PG(14:0/19:iso) => CL(17:0cycw7c/19:0cycv8c/14:0/17:0cycw7c) + Ethanolamine (PW_R005087)